MNXR135336: reaction in the MetaNetX namespace

Reaction: D-erythro-1-(imidazol-4-yl)glycerol 3-phosphate + L-glutamate = 5'-phospho-D-ribulosylmethylideneamine + L-glutamine
Not balanced or not checked.
Compounds:
- D-erythro-1-(imidazol-4-yl)glycerol 3-phosphate (MNXM1422; chebi:58278), C6H9N2O6P, charge -2, SMILES O=P([O-])([O-])OC[C@@H](O)[C@@H](O)C1=CNC=N1
- L-glutamate (MNXM741173; chebi:29985), C5H8NO4, charge -1, SMILES [NH3+][C@@H](CCC(=O)[O-])C(=O)[O-]
- 5'-phospho-D-ribulosylmethylideneamine (MNXM37835; chebi:1970)
- L-glutamine (MNXM37; chebi:58359), C5H10N2O3, charge 0, SMILES NC(=O)CC[C@H]([NH3+])C(=O)[O-]
EC numbers: 2.6.1.-

The same reaction in each source database:
- ModelSEED rxn06724: L-Glutamate + D-erythro-imidazol-glycerol-phosphate = L-Glutamine + 5'-Phospho-D-1-ribulosylformimine
